4-nitro-3-cresol
Homo sapiens, Comparative Toxicogenomics Database, MeSH C008636

4-nitro-3-cresol results in increased activity of protein:
- CASP3, CASP8 (PMID 29307546)

4-nitro-3-cresol results in increased expression of mRNA:
- FAS, FASLG (PMID 29307546)

4-nitro-3-cresol results in increased expression of protein:
- FAS, FASLG (PMID 29307546)

Interactions in context:
- CASP3 protein promotes the reaction [4-nitro-3-cresol results in increased expression of FASLG mRNA] (PMID 29307546)
- CASP3 protein promotes the reaction [4-nitro-3-cresol results in increased expression of FASLG protein] (PMID 29307546)
- CASP3 protein promotes the reaction [4-nitro-3-cresol results in increased expression of FAS mRNA] (PMID 29307546)
- CASP3 protein promotes the reaction [4-nitro-3-cresol results in increased expression of FAS protein] (PMID 29307546)
- CASP8 protein promotes the reaction [4-nitro-3-cresol results in increased expression of FASLG mRNA] (PMID 29307546)
- CASP8 protein promotes the reaction [4-nitro-3-cresol results in increased expression of FASLG protein] (PMID 29307546)
- CASP8 protein promotes the reaction [4-nitro-3-cresol results in increased expression of FAS mRNA] (PMID 29307546)
- CASP8 protein promotes the reaction [4-nitro-3-cresol results in increased expression of FAS protein] (PMID 29307546)
- [4-nitro-3-cresol co-treated with 8-Bromo Cyclic Adenosine Monophosphate] results in increased expression of HSD17B4 protein (PMID 18336853)
- [4-nitro-3-cresol co-treated with 8-Bromo Cyclic Adenosine Monophosphate] results in decreased expression of HSD3B2 protein (PMID 18336853)

Effects on cell and tissue processes:
- 4-nitro-3-cresol results in decreased embryo development, in Fetus (PMID 39510238)
- 4-nitro-3-cresol results in increased negative regulation of developmental growth, in Fetus (PMID 39510238)
